Organism: Homo sapiens
Type: enzyme
EC: 2.7.11.14
Location: Lipid-anchor; Membrane
General function: Involved in protein serine/threonine kinase activity
Specific function: Phosphorylates rhodopsin thereby initiating its deactivation
Domains: Pkinase (PF00069), RGS (PF00615)

## Associated metabolites
Adenosine triphosphate; Zinc; ADP

## Gene Ontology
Function: transferase activity, transferring phosphorus-containing groups; transferase activity; adenyl nucleotide binding; protein kinase activity; protein serine/threonine kinase activity; g-protein coupled receptor kinase activity; catalytic activity; binding; adenyl ribonucleotide binding; signal transducer activity; molecular transducer activity; nucleoside binding; kinase activity; atp binding; purine nucleoside binding
Process: cellular metabolic process; biological regulation; regulation of biological process; metabolic process; phosphorylation; phosphate metabolic process; protein amino acid phosphorylation; phosphorus metabolic process; signal transduction; regulation of cellular process

## References
PMID 14702039, PMID 9147475, PMID 8812493, PMID 9268593, PMID 9020843, PMID 17070587

Protein: Rhodopsin kinase (gene GRK1, UniProt Q15835, HMDBP01418, locus 13q34); also called G protein-coupled receptor kinase 1, RK